Regulator: VRK2
Type: protein
Organism: Homo sapiens
Identifier: Q86Y07
Protein name: Serine/threonine-protein kinase VRK2

Targets:
- VRK2 up-regulates the activity of DCX DET1-COP1 (complex) by binding. PMID 24298020
- VRK2 destabilizes TRiC (complex) by binding. PMID 24298020
- VRK2 up-regulates the activity of GAPDH by phosphorylation at Ser151. PMID 37450367
- VRK2 up-regulates NFATC2 by phosphorylation at Ser31. PMID 23105117
- VRK2 up-regulates the activity of TKT by phosphorylation at Thr287. PMID 37653031
- VRK2 up-regulates the activity of TP53 by phosphorylation at Thr18. PMID 16704422
- VRK2 down-regulates BANF1 by phosphorylation at Ser4, Thr3, Thr2. PMID 16495336, PMID 16371512
- VRK2 destabilizes DTNBP1 by phosphorylation at Ser299, Ser297. PMID 30062698
- VRK2 down-regulates the activity of FBXW2 by phosphorylation. PMID 28090088
- VRK2 down-regulates the activity of USP25 by phosphorylation at Thr727, Thr680, Ser745. PMID 25755282